Saccharomyces cerevisiae S288C: enzymatic reactions outside pathways, EC 6.2

Source: YeastPathways

Reactions:
- an [E1 ubiquitin-activating enzyme]-L-cysteine + a [ubiquitin] C-terminal glycine + ATP => an [E1 ubiquitin-activating enzyme]-S-ubiquitinyl-L-cysteine + AMP + diphosphate (EC 6.2.1.45; UBIQUITIN--PROTEIN-LIGASE-RXN)
   enzyme: E1 ubiquitin-activating protein, encoded by UBA1 (YKL210W)
- an [E1 NEDD8-activating enzyme]-L-cysteine + a [NEDD8] C-terminal glycine + ATP => an [E1 NEDD8-activating enzyme]-S-[NEDD8 protein]-yl-L-cysteine + AMP + diphosphate (EC 6.2.1.64; RXN-18742)
   enzyme: E1 NEDD8-activating enzyme, gene not recorded (protein CPX-1414)
- coenzyme A + oxalate + ATP => oxalyl-CoA + diphosphate + AMP (EC 6.2.1.8; OXALATE--COA-LIGASE-RXN)
   enzyme: oxalate--CoA ligase, encoded by AAE3 (YBR222C); cofactors: Mg2+; Km oxalate 20 µM; evidence: experimental, PMID 24291261
- palmitate + coenzyme A + ATP => palmitoyl-CoA + diphosphate + AMP (EC 6.2.1.3; RXN-9623)
   enzyme: long-chain fatty acid-CoA ligase, encoded by FAA1 (YOR317W), FAA4 (YMR246W), FAA3 (YIL009W)
- a long-chain fatty acid + coenzyme A + ATP => a long-chain fatty acyl-CoA + diphosphate + AMP (EC 6.2.1.3; RXN-7904)
   enzyme: acyl-CoA synthase, encoded by FAA3 (YIL009W)
   enzyme: long chain fatty acyl:CoA synthetase, encoded by FAA1 (YOR317W), FAA4 (YMR246W)
- pentadecanoate + coenzyme A + ATP => pentadecanoyl-CoA + diphosphate + AMP (EC 6.2.1.3; RXN-20651)
   enzyme: long-chain fatty acid-CoA ligase, encoded by FAA1 (YOR317W), FAA4 (YMR246W), FAA3 (YIL009W)
- a medium-chain 2,3,4-saturated fatty acid + coenzyme A + ATP => a medium-chain 2,3,4-saturated fatty acyl CoA + diphosphate + AMP (EC 6.2.1.2; RXN-19959)
   enzyme: long-chain fatty acid-CoA ligase, encoded by FAA2 (YER015W)
- a very-long-chain fatty acid + coenzyme A + ATP => a very-long-chain fatty acyl-CoA + diphosphate + AMP (EC 6.2.1; RXN-16415)
   enzyme: very-long-chain fatty acid--CoA ligase, encoded by FAT1 (YBR041W)
